Reaction: hydroxyatrazine = atrazine + H2O
Not balanced or not checked.
Compounds:
- hydroxyatrazine (MNXM1102007; chebi:18316), C8H15N5O, charge 0, SMILES CCNC1=NC(O)=NC(NC(C)C)=N1
- atrazine (MNXM1102177; chebi:15930), C8H14ClN5, charge 0, SMILES CCNC1=NC(Cl)=NC(NC(C)C)=N1
- H2O (WATER; mnx:WATER), H2O, charge 0, SMILES [H]O[H]

The same reaction in each source database:
- ModelSEED: H2O + Atrazine = Hydroxyatrazine

Names: Atrazine chlorohydrolase; atrazine chlorohydrolase
EC numbers: 3.8.1.8 (atrazine chlorohydrolase)
Source identifiers: ModelSEED rxn03844
MetaNetX MNXR134579
